A lipid-related gene of Homo sapiens (LIPID MAPS Proteome Database).

Summary: The protein encoded by this gene is an isozyme of the long-chain fatty-acid-coenzyme A ligase family. Although differing in substrate specificity, subcellular localization, and tissue distribution, all isozymes of this family convert free long-chain fatty acids into fatty acyl-CoA esters, and thereby play a key role in lipid biosynthesis and fatty acid degradation. This isozyme is highly expressed in brain, and preferentially utilizes myristate, arachidonate, and eicosapentaenoate as substrates. The amino acid sequence of this isozyme is 92% identical to that of rat homolog. Two transcript variants encoding the same protein have been found for this gene. [provided by RefSeq, Jul 2008]
KEGG pathways: Adipocytokine signaling pathway; PPAR signaling pathway; Peroxisome
BioCyc pathways: fatty acid alpha-oxidation II
GO function: long-chain fatty acid-CoA ligase activity (IEA)
GO process: brain development (IEA); fatty acid biosynthetic process (IEA); response to nutrient (IEA); response to organic cyclic compound (IEA)
Domains: AMP-binding, conserved site; AMP-dependent synthetase/ligase

This is ACSL3, acyl-CoA synthetase long-chain family member 3 (Homo sapiens).